Organism: Homo sapiens
Source: PhosphoSitePlus regulatory sites

Modified sites with a known effect (8):
- T457 phosphorylation: CFLHFGKtGRASDQR | function: molecular association, regulation; activity, inhibited | process: apoptosis, altered | protein binding: Calmodulin (disrupted) | note: calcium-calmodulin binding ; blocks formation of lumen | PMID 19146852; 30639287
- S459 phosphorylation: LHFGKTGsSGPLQ__ | function: phosphorylation | process: cell differentiation, altered | note: FAK Y397 phosphorylation | PMID 17546042
- S461 phosphorylation: FGKTGRAsDQRDLTE | function: activity, inhibited | process: apoptosis, altered | note: blocks formation of lumen | PMID 19146852
- T492 phosphorylation: PNKMNEVtYSTLNFE | process: apoptosis, altered; cytoskeletal reorganization | note: plays a role in cell polarization and lumen formation | PMID 17192268
- Y493 phosphorylation: NKMNEVTySTLNFEA | function: molecular association, regulation | protein binding: ITGB3 (induced) | PMID 11485912
- S494 phosphorylation: KMNEVTYsTLNFEAQ | process: apoptosis, altered; cytoskeletal reorganization | note: plays a role in cell polarization and lumen formation | PMID 17192268
- S508 phosphorylation: QQPTQPTsASPSLTA | function: activity, induced; molecular association, regulation; intracellular localization; enzymatic activity, induced; phosphorylation | process: apoptosis, induced; transcription, altered; cell growth, altered | protein binding: CD36 (disrupted) | note: regulates CD36 nuclear translocation, inhibits AMPK phosphorylation and activation;  influences phosphorylation of residues Y493 and Y520 | PMID 11278391; 11313949; 23499736; 34656562; 34666041
- S512 phosphorylation: QPTSASPsLTATEII | function: molecular association, regulation; methylation; phosphorylation | protein binding: CTNNB1 (induced) | note: primes phosphorylation at S508 | PMID 34656562

Protein: CEACAM1 (CEA cell adhesion molecule 1)
Protein type: Cell adhesion; Immunoglobulin superfamily; Membrane protein, integral; Motility/polarity/chemotaxis
UniProt: P13688-8
